RHOBTB1: pathway-derived functional interactions
Reactome functional interaction network. Organism: Homo sapiens.

- RHOBTB1 is functionally linked, without direction, to [same complex, shared input] CUL3, PDE5A, ROCK1, ROCK2.